# Dnmt1-Gtf2f1-Gtf2h4-Hbb-bh1 complex
Organism: Mus musculus
Source: CORUM 5.0

Subunits:
- Dnmt1
- Gtf2f1
- Gtf2h4
- Hbb-bh1